# NARS1
Type: protein
Organism: Homo sapiens
Identifier: O43776
Protein name: Asparagine--tRNA ligase, cytoplasmic

Targets:
NARS1 up-regulates the quantity of AMP (small molecule) by chemical modification. PMID 32788587
NARS1 up-regulates the quantity of Asn-tRNA(Asn) (small molecule) by chemical modification. PMID 32788587
NARS1 up-regulates the quantity of diphosphate(3-) (small molecule) by chemical modification. PMID 32788587
NARS1 down-regulates the quantity of ATP(4-) (small molecule) by chemical modification. PMID 32788587
NARS1 down-regulates the quantity of asparagine (small molecule) by chemical modification. PMID 32788587
NARS1 down-regulates the quantity of tRNA(Asn) (small molecule) by chemical modification. PMID 32788587